hsa-miR-150-5p
Homo sapiens, miRTarBase

Content: experimentally tested microRNA to target interactions; genes are those of the organism named

Repressed targets with strong evidence (39):
- AGO2 (argonaute RISC catalytic component 2): Luciferase reporter assay, Western blotting, Immunohistochemistry (IHC), qRT-PCR; PMID 33251049
- ARRB2 (arrestin beta 2): Luciferase reporter assay, qRT-PCR, Western blot; PMID 26549736
- BACH2 (BACH transcriptional regulator 2): Flow cytometry, Luciferase reporter assay, qRT-PCR, Western blotting (site ACAAAAUUCAAUGUUGGGAGA); PMID 33447883
- BAP1 (BRCA1 associated deubiquitinase 1): Luciferase reporter assay, Western blotting, qRT-PCR (site UCCAGGCCCUGGGAAUGGGAGg ); PMID 35833822
- BIRC5 (baculoviral IAP repeat containing 5): Immunohistochemistry, In situ hybridization, Microarray, qRT-PCR, Western blot; PMID 24613688
- CBL (Cbl proto-oncogene): Luciferase reporter assay, Microarray, qRT-PCR; PMID 23604034
- CCR6 (C-C motif chemokine receptor 6): ELISA, Immunohistochemistry, Luciferase reporter assay, Northern blot, qRT-PCR, Western blot; PMID 24385540
- CDKN1B (cyclin dependent kinase inhibitor 1B): Luciferase reporter assay, Western blotting, qRT-PCR; PMID 32963616
- CISH (cytokine inducible SH2 containing protein): Luciferase reporter assay, Western blot; Luciferase reporter assay, Western blot, qrt-pcr; PMID 23723424, 34027272
- COL4A4 (collagen type IV alpha 4 chain): Luciferase reporter assay (site UUGGGAG); PMID 23604143
- CREB1 (cAMP responsive element binding protein 1): Luciferase reporter assay, qRT-PCR, Western blot (site UUACUUGUA-AAUUGAUGGGAGA, AACUAGAACUUUUUGUUGGGAGG); PMID 27285761
- CXCR4 (C-X-C motif chemokine receptor 4): FACS, Western blot (site UAUUGACUGUUGGGAG); PMID 22039399
- EGR2 (early growth response 2): Luciferase reporter assay, semi-qRT-PCR, Western blot (site GUUUUCUACAAUAGGUUGGGAGA); Luciferase reporter assay, Microarray, qRT-PCR; PMID 20067763, 23604034
- EP300 (EP300 lysine acetyltransferase): Luciferase reporter assay (site accuuguaguauuuugag, accuuguaguauuaacccuc); Luciferase reporter assay, qRT-PCR, Western blot (site CACCUUGUAGUAUUUUGGGAGC, CACCUUGUAGUAUUUGCGCACC); PMID 23211718, 27285761
- FLT3 (fms related receptor tyrosine kinase 3): Luciferase reporter assay; PMID 23079661
- FOXP3 (forkhead box P3): Immunohistochemistry (IHC), Luciferase reporter assay, Microarray, Western blotting; PMID 33723215
- IGF1R (insulin like growth factor 1 receptor): Immunohistochemistry (IHC), Luciferase reporter assay, Microarray, Western blotting; PMID 33723215
- MMP14 (matrix metallopeptidase 14): Luciferase reporter assay, qRT-PCR, Western blot; PMID 25549355
- MUC4 (mucin 4, cell surface associated): Luciferase reporter assay, qRT-PCR, Western blot (site AAGGCGCCAUUGCUUUUGGGAGA); PMID 21983127
- MYB (MYB proto-oncogene, transcription factor): Western blot, Luciferase reporter assay, Reporter assay;Western blot;Other (site GTTGCACTTCTTTTTTGGGAGA, GACTGTTTTATAATTTGGGAGT); Luciferase reporter assay, Western blot (site CATGAAACTTTTCATGAATGGGAGA, ATACATTTGAAAACTTGTTTGGGAGA); Luciferase reporter assay, qRT-PCR, Western blot; Luciferase reporter assay; Reporter assay; Flow, Luciferase reporter assay, Microarray, qRT-PCR, Western blot; Luciferase reporter assay, Microarray, qRT-PCR; Immunohistochemistry, In situ hybridization, Microarray, qRT-PCR, Western blot; Luciferase reporter assay, qRT-PCR, Western blot (site AAUUGGAAAACUUAUUUGGGAGA, UCUUUUCCUUUUUCUUUGGGAGA); Luciferase reporter assay, Microarray; Flow, qRT-PCR, Western blot; Western blot, Luciferase reporter assay, qRT-PCR, Other, Reporter assay, Reporter assay;Western blot;Other, Flow, Microarray, Immunohistochemistry, In situ hybridization; PMID 18667440, 18539114, 18814950, 20603081, 17923094, 22025269, 23604034, 24613688, 24438945, 24086639, 23521217, 20029422
- NANOG (Nanog homeobox): Immunohistochemistry, Luciferase reporter assay, qRT-PCR, Western blot; PMID 27917123
- NOTCH3 (notch receptor 3): Luciferase reporter assay (site GGGUCGGGGGAGUGUUGGGAGC); PMID 21551231
- P2RX7 (purinergic receptor P2X 7): qRT-PCR, Luciferase reporter assay (site CAGCACUUUGGGAGA); Flow, In situ hybridization, Luciferase reporter assay, qRT-PCR, Western blot; PMID 18682393, 24312495
- PDCD4 (programmed cell death 4): Luciferase reporter assay, Western blotting, qRT-PCR (site AUACUGUGCUUUGGGAGU); PMID 35811521
- POLD3 (DNA polymerase delta 3, accessory subunit): Immunofluorescence, Luciferase reporter assay, qRT-PCR; PMID 27862371
- PRKCA (protein kinase C alpha): Luciferase reporter assay, qRT-PCR, Western blot; PMID 26232986
- SLC2A1 (solute carrier family 2 member 1): Luciferase reporter assay, Western blot; PMID 26746193
- SNAI2 (snail family transcriptional repressor 2): Luciferase reporter assay, qRT-PCR, Western blotting; PMID 31570789
- SP1 (Sp1 transcription factor): Luciferase reporter assay (site UUGGGAG); Luciferase reporter assay, qRT-PCR, Western blot (site GUUUUAUAGGAGAGAUUGGGAGA, GGUUAUUACUUCUGUUUGGGAGA); PMID 23604143, 28099946
- SRCIN1 (SRC kinase signaling inhibitor 1): Luciferase reporter assay, qRT-PCR, Western blot (site AUCGGGGACACUGCCUUGGGAGAG, CAGAGACCCCCUGACUUGGGAGGG); PMID 24456795
- STAT1 (signal transducer and activator of transcription 1): Luciferase reporter assay, qRT-PCR, Western blot; PMID 26025667
- STAT5B (signal transducer and activator of transcription 5B): Luciferase reporter assay, qRT-PCR, Western blot (site UUGGGAG); PMID 27447965
- SUFU (SUFU negative regulator of hedgehog signaling): Luciferase reporter assay, qRT-PCR, Western blotting (site CCAACCAGGCCUACCUGGGAGA); PMID 33848981
- TP53 (tumor protein p53): Luciferase reporter assay, Western blot (site GAUGUUUGGGAGA, GAUGUUAGCGUGA); Luciferase reporter assay, qRT-PCR; Luciferase reporter assay, Western blot, qRT-PCR, microarray; PMID 23747308, 23670238, 31600281
- TREM1 (triggering receptor expressed on myeloid cells 1): Luciferase reporter assay, Western blotting, qRT-PCR (site UGUGCUUCUCCUUUUUUGGGAGU); PMID 37326693
- VEGFA (vascular endothelial growth factor A): ELISA, Luciferase reporter assay (site TGCTGTGGACTTGAGTTGGGAGG); PMID 18320040
- ZEB1 (zinc finger E-box binding homeobox 1): Luciferase reporter assay, qRT-PCR, Western blot (site aagcuguacaauugggaga); ChIP-seq, Flow, Immunofluorescence, Luciferase reporter assay, qRT-PCR, Western blot (site cuuaagcuguacaauugggaga); Luciferase reporter assay, qRT-PCR (site UCUUAAGCUGUACAAUUGGGAGA); PMID 23013135, 23765923, 35402187
- ZNF350 (zinc finger protein 350): Luciferase reporter assay, qRT-PCR, Western blot; PMID 27586871
- ZNRD2 (zinc ribbon domain containing 2): qRT-PCR, Luciferase reporter assay, Western blot; PMID 25435958

Tested and not found to be a functional target (1):
- IGF2 (insulin like growth factor 2): Luciferase reporter assay; PMID 21200031

Weak evidence from CLASH, PMID 23622248 (1):
ATP13A3

Weak evidence from HITS-CLIP, PMID 19536157 (43):
PIAS2, GATAD2B, PRKAB1, ATP2B1, NEK8, CDIPT, TMEM174, DPYSL5, AMOTL2, PXMP4, PCYT1A, FAHD1, CAMK4, RAPGEF6, ZBED1, TSPAN11, ZCCHC24, CDS2, KANSL3, LYRM7, ZNF460, CRCP, DLEU1, TEAD1, XPNPEP3,
ATP9A, ZNF454, CARHSP1, ZHX3, LMTK2, BDP1, RAB21, PIGR, HAUS2, ATAD2B, RHOH, LRRC15, EXO5, TBL3, NDUFV3, TRUB2, ACOX1, GOLGA2

Weak evidence from HITS-CLIP, PMID 21572407 (1):
RAI1

Weak evidence from HITS-CLIP, PMID 22927820 (5):
- ENTPD4 (ectonucleoside triphosphate diphosphohydrolase 4)
- F2R (coagulation factor II thrombin receptor)
- MTMR9 (myotubularin related protein 9)
- STAC2 (SH3 and cysteine rich domain 2)
- ZSCAN2 (zinc finger and SCAN domain containing 2)

Weak evidence from HITS-CLIP, PMID 23313552 (113):
- ABCG8 (ATP binding cassette subfamily G member 8)
- ACOT9 (acyl-CoA thioesterase 9)
- AGMAT (agmatinase (putative))
- ANKS4B (ankyrin repeat and sterile alpha motif domain containing 4B)
- APEX2 (apurinic/apyrimidinic endodeoxyribonuclease 2)
- ATP1B3 (ATPase Na+/K+ transporting subunit beta 3)
- BHMT2 (betaine--homocysteine S-methyltransferase 2)
- C14orf119 (chromosome 14 open reading frame 119)
- CAPZA2 (capping actin protein of muscle Z-line subunit alpha 2)
- CCDC198 (coiled-coil domain containing 198)
- CEP104 (centrosomal protein 104)
- CFAP68 (cilia and flagella associated protein 68)
- CPT1A (carnitine palmitoyltransferase 1A)
- CRISPLD2 (cysteine rich secretory protein LCCL domain containing 2)
- DCTN5 (dynactin subunit 5)
- DDI2 (DDI proteasomal shuttling factor 2)
- DNAJB4 (DnaJ heat shock protein family (Hsp40) member B4)
- DNAL1 (dynein axonemal light chain 1)
- DRAXIN (dorsal inhibitory axon guidance protein)
- EIF2B2 (eukaryotic translation initiation factor 2B subunit beta)
- ESR2 (estrogen receptor 2)
- ETV3 (ETS variant transcription factor 3)
- F2RL1 (F2R like trypsin receptor 1)
- FAAP24 (FA core complex associated protein 24)
- FAM153B (family with sequence similarity 153 member B)
- FOXRED2 (FAD dependent oxidoreductase domain containing 2)
- GDF5-AS1 (GDF5 antisense RNA 1)
- GNB5 (G protein subunit beta 5)
- GPN2 (GPN-loop GTPase 2)
- GPR137B (G protein-coupled receptor 137B)
- GPRIN3 (GPRIN family member 3)
- GTF2H3 (general transcription factor IIH subunit 3)
- H2BC11 (H2B clustered histone 11)
- HAS2 (hyaluronan synthase 2)
- HOOK3 (hook microtubule tethering protein 3)
- HS3ST1 (heparan sulfate-glucosamine 3-sulfotransferase 1)
- INTS7 (integrator complex subunit 7)
- IRAK4 (interleukin 1 receptor associated kinase 4)
- ISCA2 (iron-sulfur cluster assembly 2)
- ISG20L2 (interferon stimulated exonuclease gene 20 like 2)
- KIAA0930 (KIAA0930)
- KIAA1549 (KIAA1549)
- LDHD (lactate dehydrogenase D)
- LGSN (lengsin, lens protein with glutamine synthetase domain)
- LINC00598 (long independently transcribed non-coding RNA 598)
- LRIF1 (ligand dependent nuclear receptor interacting factor 1)
- LRRD1 (leucine rich repeats and death domain containing 1)
- LY6G5B (lymphocyte antigen 6 family member G5B)
- MAN2B2 (mannosidase alpha class 2B member 2)
- MBD1 (methyl-CpG binding domain protein 1)
- METTL21A (methyltransferase 21A, HSPA lysine)
- METTL8 (methyltransferase 8, tRNA N3-cytidine)
- MICA (MHC class I polypeptide-related sequence A)
- MRPL37 (mitochondrial ribosomal protein L37)
- MSH3 (mutS homolog 3)
- MTRFR (mitochondrial translation release factor in rescue)
- MYLK3 (myosin light chain kinase 3)
- NOL9 (nucleolar protein 9)
- NSUN4 (NOP2/Sun RNA methyltransferase 4)
- NUDT3 (nudix hydrolase 3)
- NUGGC (nuclear GTPase, germinal center associated)
- OCIAD1 (OCIA domain containing 1)
- ORAI2 (ORAI calcium release-activated calcium modulator 2)
- PARD3 (par-3 family cell polarity regulator)
- PCP4L1 (Purkinje cell protein 4 like 1)
- PDHB (pyruvate dehydrogenase E1 subunit beta)
- PGM2L1 (phosphoglucomutase 2 like 1)
- PLAA (phospholipase A2 activating protein)
- PRIM1 (DNA primase subunit 1)
- PRXL2A (peroxiredoxin like 2A)
- PTCHD3 (patched domain containing 3 (gene/pseudogene))
- PTGIS (prostaglandin I2 synthase)
- PTPN4 (protein tyrosine phosphatase non-receptor type 4)
- QRFPR (pyroglutamylated RFamide peptide receptor)
- RABGAP1L (RAB GTPase activating protein 1 like)
- RBM41 (RNA binding motif protein 41)
- RFK (riboflavin kinase)
- RNF115 (ring finger protein 115)
- RNF19B (ring finger protein 19B)
- RNF34 (ring finger protein 34)
- RPL14 (ribosomal protein L14)
- RTN2 (reticulon 2)
- SANBR (SANT and BTB domain regulator of CSR)
- SCN2B (sodium voltage-gated channel beta subunit 2)
- SERINC1 (serine incorporator 1)
- SGTB (small glutamine rich tetratricopeptide repeat co-chaperone beta)
- SH3BP5 (SH3 domain binding protein 5)
- SLC35F5 (solute carrier family 35 member F5)
- SLC6A4 (solute carrier family 6 member 4)
- SLC7A11 (solute carrier family 7 member 11)
- SPEM1 (spermatid maturation 1)
- SPRING1 (SREBF pathway regulator in golgi 1)
- STX4 (syntaxin 4)
- SYNPO2L (synaptopodin 2 like)
- TIMM10 (translocase of inner mitochondrial membrane 10)
- TLR7 (toll like receptor 7)
- TMEM127 (transmembrane protein 127)
- TNIP3 (TNFAIP3 interacting protein 3)
- TRIOBP (TRIO and F-actin binding protein)
- UBE2V2 (ubiquitin conjugating enzyme E2 V2)
- UBOX5 (U-box domain containing 5)
- USP15 (ubiquitin specific peptidase 15)
- VPS53 (VPS53 subunit of GARP complex)
- WWC1 (WW and C2 domain containing 1)
- XTBD1 (XRN2 binding domain containing 1)
- ZBTB25 (zinc finger and BTB domain containing 25)
- ZMAT3 (zinc finger matrin-type 3)
- ZNF426 (zinc finger protein 426)
- ZNF578 (zinc finger protein 578)
- ZNF665 (zinc finger protein 665)
- ZNF7 (zinc finger protein 7)
- ZNF878 (zinc finger protein 878)
- ZYG11A (zyg-11 family member A, cell cycle regulator)

Weak evidence from HITS-CLIP, PMID 23706177 (1):
N4BP2L2

Weak evidence from HITS-CLIP, PMID 23824327 (205):
H2BC8, PDE6A, RBL1, ICA1L, MANEAL, CORO2A, HILPDA, ZNF347, MYO1F, FFAR4, GRM6, ULK2, SUGT1, ARK2C, PLAAT3, SAR1A, SRCAP, SLC35G1, RNF157, AMD1, SPAG16, POFUT1, WDFY2, MEAK7, WNT7B,
MTRNR2L5, FOXK1, TMEM134, TTC4, FAM185A, LEAP2, MLN, LIPG, CDK2, ELOB, TBC1D16, TNFSF15, SEC14L4, TIMM50, WDR12, CEP135, PRPF38A, IP6K2, LTBP2, RANGAP1, SLC25A37, PAIP2B, GNE, ALDOA, BCL11B,
HSPA4L, CBX5, GJD3, PLEKHM3, COL9A2, CWC25, LAT2, ZNF551, PAK3, DIS3, AIFM2, RUNDC1, FBXO47, MMAB, FAXC, MON1B, FAM13B, TASL, VXN, WWC2, S1PR1, YPEL1, NPHP1, ZNF582, DNASE2,
S1PR3, MIPOL1, CAMK1D, TTPAL, PIK3C2A, RRP1B, APOH, LNPK, PNPLA3, TRIM72, PLPP3, ABHD2, TRIM35, XIAP, PWWP2A, EPHB2, SIGLEC9, NR2F2, PGBD4, PPIE, CNPPD1, REL, CCS, GK5, EMP2,
SYAP1, ZNF682, NKX2-1, SCO1, NFYA, SLFN13, WDR53, PARD6G, RBM3, MFSD11, TNS4, TRAPPC10, TTC31, TTYH3, SHE, EMC7, EZH2, ZNF573, ARHGAP29, ASB8, NPHS1, CYB5A, PNRC1, SMIM7, SENP8,
SPIB, RUSF1, TMEM33, TM4SF5, LCTL, MTSS2, RABAC1, CYTIP, EMC3, NMNAT1, MCTS1, MSANTD3, TMOD3, LRRC27, TIAL1, FKBP9, POLQ, DNAAF3, CALCOCO2, KLHL7, DEGS1, CD96, CSNK1E, SLC1A5, PIGM,
MFSD2A, ZNF207, SLC35F6, NIPAL1, COA8, TRIP11, DNAAF10, KCNK5, HIF1AN, PLEKHA2, RABIF, TMEM50A, XPOT, SLC25A44, ANKFY1, SYNJ2BP, PSMC1, SPIC, ATCAY, PPP2R3A, SPPL3, TCN2, ZNF699, GATD3, DSTYK,
CXorf38, TRPV2, KLHL21, SNX2, RPL24, DNAJB13, CNNM2, CFAP418, HIP1, AKIRIN1, ARSL, GTF2H2C, THAP1, ELK1, ZNF626, TMEM92, SLC33A1, KCNK3, AS3MT, WFDC6, RAB13, ANO7, CTNS, GTF2H2, MMUT,
JDP2, DHTKD1, TMOD2, C15orf40, LAIR1

Weak evidence from HITS-CLIP, PMID 24906430 (3):
- PTCHD1 (patched domain containing 1)
- MYH9 (myosin heavy chain 9)
- BTN3A2 (butyrophilin subfamily 3 member A2)

Weak evidence from HITS-CLIP, PMID 27418678 (9):
OLAH, MRPS10, ZNF786, ZNF257, SP2, LRRC58, DCPH1, MPPE1, FAM241A

Weak evidence from Microarray, PMID 20218812 (3):
- AGA (aspartylglucosaminidase)
- MS4A3 (membrane spanning 4-domains A3)
- PTPRR (protein tyrosine phosphatase receptor type R)

Weak evidence from Microarray, qRT-PCR, PMID 22815788 (8):
PDIA6, SYNPO2, TOM1, CNST, TRPS1, CAST, CEP20, ADIPOR2

Weak evidence from PAR-CLIP, PMID 20371350 (4):
- CEP72 (centrosomal protein 72)
- MBD6 (methyl-CpG binding domain protein 6)
- RUNDC3B (RUN domain containing 3B)
- ZBTB7A (zinc finger and BTB domain containing 7A)

Weak evidence from PAR-CLIP, PMID 21572407 (17):
ASB16, BBS5, CAVIN1, DIS3L, FAM89A, FRAT2, GOSR1, HMGB1, KRABD4, MASTL, MED16, MIS18A, PDZD8, POLR3A, PPP2CB, PURB, ZNF514

Weak evidence from PAR-CLIP, PMID 22012620 (15):
- TRAF3IP2 (TRAF3 interacting protein 2)
- WDR97 (WD repeat domain 97)
- DSN1 (DSN1 component of MIS12 kinetochore complex)
- ABHD15 (abhydrolase domain containing 15)
- SKIDA1 (SKI/DACH domain containing 1)
- NME6 (NME/NM23 nucleoside diphosphate kinase 6)
- TIPE1 (TNF alpha induced protein 8 like 1)
- ANKRD65 (ankyrin repeat domain 65)
- FHDC1 (FH2 domain containing 1)
- PHF12 (PHD finger protein 12)
- PLXDC1 (plexin domain containing 1)
- ACKR5 (atypical chemokine receptor 5)
- TXK (TXK tyrosine kinase)
- C3orf36 (chromosome 3 putative open reading frame 36)
- C18orf32 (chromosome 18 open reading frame 32)

Weak evidence from PAR-CLIP, PMID 22100165 (1):
- WDR77 (WD repeat domain 77)

Weak evidence from PAR-CLIP, PMID 22291592 (3):
- XPR1 (xenotropic and polytropic retrovirus receptor 1)
- DGCR6L (DiGeorge syndrome critical region gene 6 like)
- ABCB7 (ATP binding cassette subfamily B member 7)

Weak evidence from PAR-CLIP, PMID 23446348 (37):
A1CF, ABHD18, ACSL6, AGO3, AHI1, BCAS4, BMP8B, CACYBP, CCDC30, CNKSR3, COX19, CYCS, EFCAB11, EREG, FGD6, FXYD5, GGA2, HYPK, INTU, KLHL27, MAPK13, MIXL1, NKD1, PLPBP, PPM1A,
QSOX1, RESF1, RRP36, SEPTIN14, SERF2, SIGLEC11, SMUG1, SOCS5, TEP1, TTLL12, TUBB4A, ZNF708

Weak evidence from PAR-CLIP, PMID 23592263 (2):
GAN MRPS27

Weak evidence from PAR-CLIP, PMID 23708386 (2):
AGTPBP1, C2CD4B

Weak evidence from PAR-CLIP, PMID 26701625 (5):
DDOST, KCTD20, PHLDA1, RAB3IP, STK11

Weak evidence from PAR-CLIP, PMID 27292025 (25):
- CDC14B (cell division cycle 14B)
- CENPM (centromere protein M)
- DPP9 (dipeptidyl peptidase 9)
- ECHDC3 (enoyl-CoA hydratase domain containing 3)
- GJC1 (gap junction protein gamma 1)
- GMEB1 (glucocorticoid modulatory element binding protein 1)
- GPBP1 (GC-rich promoter binding protein 1)
- ISY1 (ISY1 spliceosome associated protein)
- KIF3A (kinesin family member 3A)
- KPNA6 (karyopherin subunit alpha 6)
- MSRB2 (methionine sulfoxide reductase B2)
- PROSER2 (proline and serine rich 2)
- RABL3 (RAB, member of RAS oncogene family like 3)
- SERINC3 (serine incorporator 3)
- SGO1 (shugoshin 1)
- SLC43A2 (solute carrier family 43 member 2)
- THAP6 (THAP domain containing 6)
- TLR10 (toll like receptor 10)
- TOR1AIP1 (torsin 1A interacting protein 1)
- TPMT (thiopurine S-methyltransferase)
- TRIM65 (tripartite motif containing 65)
- XKR4 (XK related 4)
- ZFP14 (ZFP14 zinc finger protein)
- ZNF70 (zinc finger protein 70)
- ZNF844 (zinc finger protein 844)
